STAT2 (signal transducer and activator of transcription 2, 113kDa)
Signalling relations curated in SPIKE. Organism: Homo sapiens.

Member of: STAT (family); STAT1-STAT2 (complex)
Upstream: ISGF3 activates (+) STAT2 by transcription regulation [Smieja 2008, PMID 18713791]
Interacts with: MED14 (IP) [PMID 12509459]